wortmannin
Signalling relations curated in SPIKE. Organism: Homo sapiens.

- Downstream: wortmannin inhibits (-) ATM [Hosoi 1998, PMID 9808536]